Mechanisms involved in the tenocytes during the process of diabetic tendinopathy
Understanding cellular and molecular mechanisms of pathogenesis of diabetic tendinopathy. Pan-Pan Lu, et al. World J Stem Cells. 2020 Nov 26;12(11):1255-1275. PMC7705468, F1

Mechanisms involved in the tenocytes during the process of diabetic tendinopathy. High glucose and high insulin inhibit the expression of the tendon-related genes TGF-β, collagen I, and biglycan in tenocytes by inactivating the AMPK/Egr1 pathway. In addition, high glucose promotes the adipogenic transdifferentiation of tenocytes and increases the protein expression of p-Akt and p-ERK1/2. Activation of the PI3K/Akt pathway plays an essential role in maintaining the expression of the adipogenic transcription factors peroxisome proliferator-activated receptor γ (PPARγ) and C/EBP, however, activation of ERK signaling downregulates PPARγ expression, suggesting the fibroblast-to-adipocyte phenotypic transition induced by high glucose which can be inhibited by Akt inhibitor LY294002 and promoted by ERK inhibitor PD98059. High glucose stimulates transglutaminase (Tgase) activity, leading to an increase in extracellular matrix degradation. Reactive oxygen species (ROS) accumulation is also increased in tenocytes under high glucose conditions, triggering the oxidative stress and increasing Tgase activity. Oxidative stress increases both FOXO1 and hypoxia-inducible factor-1α (HIF1α) expression in tenocytes. Under high glucose conditions, miR28-5p is also upregulated, especially in oxidative stress-treated tenocytes. miR28-5p directly inhibits the expression of the p53 deacetylase sirtuin 3, resulting in an increase in acetylated p53. p53 inhibits the expression of miR17-92, repressing the degradation of the proapoptotic protein Bim. Meanwhile, FOXO1 promotes the transcription of Bim, the gene product of which is a proapoptotic protein. Inhibition of Bim degradation and upregulation of Bim transcription synergistically result in an increase in Bim, facilitating the tenocyte apoptosis. However, under low glucose conditions, miR28-5p-sirt3-p53 pathway is not stimulated. Instead, p38 MAPK is activated and acts on both FOXO1 and HIF1α, resulting in the inhibition of FOXO1 transcriptional activity and activation of HIF1α. HIF1α enhances the expression of the tendon-related genes Sox9 and Scx. Advanced glycation end-products (AGEs), which bind to receptor for AGEs, impair the mitochondrial functions, affecting the DNA and mRNA synthesis in tenocytes. In addition, mitochondrial and total ROS/superoxide production are also remarkably increased in AGEs-treated tenocytes. AGEs: Advanced glycation end-products; RAGE: Receptor for AGEs; ROS: Reactive oxygen species; Tgase: Transglutaminase; Col I: Collagen I; Bgn: Biglycan; PPARγ: Peroxisome proliferator-activated receptor γ; HIF1α: Hypoxia-inducible factor-1α.

Candidate Homo sapiens genes, from OCR of the figure and alias matching: EGR1, FOXO1, HIF1A, BGN, SOX9, SCX, EBP
